Organism: Homo sapiens
Assembly: Heterodimer

Components:
- PER2 (Period circadian protein homolog 2, UniProt O15055), 1 copy
- CRY1 (Cryptochrome-1, UniProt Q16526), 1 copy

Evidence: biological system reconstruction evidence based on orthology evidence used in manual assertion (ECO:0005544)
References: PMID 23887727

Complex: Cry1-Per2 complex
Complex Portal accession: CPX-3219

Gradually accumulates in the nucleus to negatively regulate CLOCK-BMAL (CPX-3229, CPX-3230) -dependent transactivation of genes in a delayed negative feedback mechanism which generates circadian rhythms. Phosphorylation of PER2 by CSNK1D/CSNK1E (P48730/P49674) effects stability and nuclear localisation of the complex. Phosphorylation of CRY1 Ser-71 stimulates the direct binding of FBXL3 (Q9UKT7), targeting it for ubiquitin-mediated degradation.

Properties: May bind FAD and zinc (see murine CRY1-PER2 complex, CPX-3209).

Gene Ontology: Cry-Per complex (GO:1990512); circadian regulation of gene expression (GO:0032922); negative regulation of transcription, DNA-templated (GO:0045892); negative regulation of circadian rhythm (GO:0042754)